SynGO synapse annotation of Snap25
GO-CAM causal activity model. Organism: Rattus norvegicus.
Rationale: In this study, Garcia et al. performed electron microscopy on fragmented neurons obtained from rat brain and performed immunoelectron microscopy for SNAP-25. They observed labeling of the cytoplasmic surfaces of plasma membranes and found that SNAP-25 is widely distributed along the axonal and synaptic plasmalemma and it is not enriched on the synaptic vesicle membrane (Fig. 3). Moreover, they performed sub-cellular fractionation of rat brain and found that the distribution of SNAP-25 resembles that of syntaxin and the bona-fide membrane marker Na+/K+ ATPase (Fig. 4). 5/2/2018 Pim "SNAP-25 is annotated as anchored protein because it has a palmitoylation site. Upon palmitoylation, SNAP25 is targeted to plasma mebrane and binds to it more stabley (see Gonzalo et al. (1998) Mol Biol Cell. Mar; 9(3): 585-597. (PMID: 9487128).". Experimental description: For electron microscopy, fragments of total rat brain were labeled for rbSecl by an immunogold labeling procedure designed to maximize labeling of the cytoplasmic surfaces of cell membranes. Synaptic fractions were prepared from rat brain as described (Htittner et al., 1983) with minor modifications

Annotated activities:
1. activity of Snap25 [PMID 7698978]
   occurs in: presynaptic membrane (part of hippocampal formation) [PMID 7698978]

Gene products: Snap25